A KEGG ortholog group

Pathways
Glycosaminoglycan biosynthesis - heparan sulfate / heparin (map00534)

Functional classification
KEGG Orthology (KO) > Brite Hierarchies > Protein families: metabolism > Glycosyltransferases
Enzymes > 2. Transferases > 2.8  Transferring sulfur-containing groups > 2.8.2  Sulfotransferases > 2.8.2.23  [heparan sulfate]-glucosamine 3-sulfotransferase 1
Glycosyltransferases > Unclassified > Sulfotransferases

The ortholog described above: [heparan sulfate]-glucosamine 3-sulfotransferase 5
KEGG ortholog K08104
Symbol: HS3ST5
EC: 2.8.2.23

Genes in model organisms
Homo sapiens (human): HS3ST5
Mus musculus (house mouse): Hs3st5
Drosophila melanogaster (fruit fly): Hs3st-A
Rattus norvegicus (rat): Hs3st5

Cross-references
GO: 0008467

References
Xia G et al. Heparan sulfate 3-O-sulfotransferase isoform 5 generates both an antithrombin-binding site and an entry receptor for herpes simplex virus, type 1. J Biol Chem 277:37912-9 (2002) doi:10.1074/jbc.M204209200
